A KEGG ortholog group

The ortholog described above: BTB/POZ domain-containing protein KCTD18
KEGG ortholog K21921
Symbol: KCTD18

## Genes in model organisms
Homo sapiens (human): KCTD18
Mus musculus (house mouse): Kctd18
Rattus norvegicus (rat): Kctd18
